# insulin-like growth factor-binding protein 4
KEGG ortholog K23576
Symbol: IGFBP4

Functional classification:
- KEGG Orthology (KO) > Brite Hierarchies > Protein families: genetic information processing > Membrane trafficking
- Membrane trafficking > Endocytosis > Others > Insulin-like growth factor-binding proteins

Genes in model organisms:
- Homo sapiens (human): IGFBP4
- Mus musculus (house mouse): Igfbp4
- Rattus norvegicus (rat): Igfbp4

Cross-references:
- GO: 0005520

References:
- Kiefer MC et al. Identification and molecular cloning of two new 30-kDa insulin-like growth factor binding proteins isolated from adult human serum. J Biol Chem 266:9043-9 (1991) PMID:1709161
